# Methoxamine
KEGG compound C07513

Properties:
- Formula: C11H17NO3
- Exact mass: 211.1208
- Mol weight: 211.26

Comment:
- Same as: D08201

Cross-references:
- CAS: 390-28-3
- PubChem: 9716
- NIKKAJI: J5.717G
